An enzyme

This enzyme is Deleted entry.
EC 2.1.1.134
Class: Transferases > Transferring one-carbon groups > Methyltransferases

Comment
Deleted entry: myo-inositol 6-O-methyltransferase. Now included with EC 2.1.1.129, inositol 4-methyltransferase

History
EC 2.1.1.134 created 1999, deleted 2002
